Curated chemical-gene interactions, Comparative Toxicogenomics Database
Organism: Rattus norvegicus

The compound results in decreased expression of protein:
- Edn3 (PMID 8804153)

Interactions in context:
- the compound binds to and results in decreased activity of TBXA2R protein (PMID 8804153)

Compound: S 145 (MeSH C056566)
